MNXR195116: reaction in the MetaNetX namespace

Reaction: SepCysS (MNXM1137437) + SepRS (MNXM1137438) = SepRS-SepCysS complex (MNXM1137441)
Not balanced or not checked.
Compounds:
- SepCysS (MNXM1137437; sabiorkM:32078)
- SepRS (MNXM1137438; sabiorkM:32079)
- SepRS-SepCysS complex (MNXM1137441; sabiorkM:32082)

The same reaction in each source database:
- SABIO-RK 15727: SepCysS + SepRS = SepRS-SepCysS complex
